Selenocysteinyl-tRNA(Sec) biosynthesis in Agrobacterium fabrum (strain C58 / ATCC 33970) (Agrobacterium tumefaciens (strain C58))

Class: Aminoacyl-tRNA biosynthesis

Sub-pathway: L-seryl-tRNA(Sec) from L-serine and tRNA(Sec)
Step 1 of 1: Serine--tRNA ligase, gene serS (Atu1703), UniProt Q8UEQ2, EC 6.1.1.11
  tRNA(Ser) + L-serine + ATP = L-seryl-tRNA(Ser) + AMP + diphosphate + H(+) [RHEA:12292]
  tRNA(Sec) + L-serine + ATP = L-seryl-tRNA(Sec) + AMP + diphosphate + H(+) [RHEA:42580]
  Location: Cytoplasm
  Function: Catalyzes the attachment of serine to tRNA(Ser). Is also able to aminoacylate tRNA(Sec) with serine, to form the misacylated tRNA L-seryl-tRNA(Sec), which will be further converted into selenocysteinyl-tRNA(Sec).
  Evidence for the pathway: by sequence model
